Pathway: UMP biosynthesis via de novo pathway
Organism: Mycobacterium sp. (strain KMS)

Class: Pyrimidine metabolism

Sub-pathway: (S)-dihydroorotate from bicarbonate
Step 1 of 3: Carbamoyl phosphate synthase large chain, gene carB (Mkms_2414), UniProt A1UFK4, EC 6.3.4.16, 6.3.5.5
  hydrogencarbonate + L-glutamine + 2 ATP + H2O = carbamoyl phosphate + L-glutamate + 2 ADP + phosphate + 2 H(+) [RHEA:18633]
  hydrogencarbonate + NH4(+) + 2 ATP = carbamoyl phosphate + 2 ADP + phosphate + 2 H(+) [RHEA:18029]
  Cofactors: Mg(2+), Mn(2+)
  Function: Large subunit of the glutamine-dependent carbamoyl phosphate synthetase (CPSase). CPSase catalyzes the formation of carbamoyl phosphate from the ammonia moiety of glutamine, carbonate, and phosphate donated by ATP, constituting the first step of 2 biosynthetic pathways, one leading to arginine and/or urea and the other to pyrimidine nucleotides. The large subunit (synthetase) binds the substrates ammonia (free or transferred from glutamine from the small subunit), hydrogencarbonate and ATP and carries out an ATP-coupled ligase reaction, activating hydrogencarbonate by forming carboxy phosphate which reacts with ammonia to form carbamoyl phosphate.
  Evidence for the pathway: by sequence model
Step 2 of 3: Aspartate carbamoyltransferase catalytic subunit, gene pyrB (Mkms_2410), UniProt A1UFK0, EC 2.1.3.2
  carbamoyl phosphate + L-aspartate = N-carbamoyl-L-aspartate + phosphate + H(+) [RHEA:20013]
  Evidence for the pathway: by sequence model

Sub-pathway: orotate from (S)-dihydroorotate (quinone route)
Step 1 of 1: Dihydroorotate dehydrogenase (quinone), gene pyrD (Mkms_3224), UniProt A1UHW0, EC 1.3.5.2
  (S)-dihydroorotate + a quinone = orotate + a quinol [RHEA:30187]
  Cofactors: FMN
  Location: Cell membrane; Peripheral membrane protein
  Evidence for the pathway: by sequence model
